SynGO synapse annotation of Crkl
Organism: Mus musculus
Type: Gene Ontology causal activity model
Rationale: Researchers found an enrichment of Crk-L in mouse adult and developing neuromuscular synapses by performing immunostaining using an antibody against Crk-L. Staining was found in synapses identified using alpha-Bungarotoxin-594 to label AChRs. Imaging was performed using confocal microscopy. 10/4/2017 Pim: - "extrinsic component..." selected because the paper shows recruitment of Crk-L to the plasma membrane via interaction with another protein.. Experimental description: Experiments were done in mouse myotubes/muscles. From M&M: "For protein identification, the digests were analyzed by LC/ESI-MS/MS, using a nanoAquity UPLC coupled directly to a Q-TOF Premier MS (Waters). The proteins were identified using MASCOT (MatrixScience) to search the NCBInr mouse- rat protein sequence database"

Annotated activities:
1. activity of Crkl [confocal microscopy, immunodetection assay: PMID 21041412]
   occurs in: extrinsic component of postsynaptic membrane (part of neuromuscular junction) [PMID 21041412]

Gene products: Crkl